MBL2 (mannose-binding lectin (protein C) 2, soluble)
Signalling relations curated in SPIKE. Organism: Homo sapiens.

Member of: MBL-MASPs (complex)